Causal activity model. Organism: Homo sapiens.

1. signaling receptor inhibitor activity, enabled by C1QTNF5 [PMID 34887495]
   input: ADIPOR1 [PMID 34887495]
   occurs in: extracellular region (part of pigmented layer of retina) [PMID 34887495]
   part of: negative regulation of lipid catabolic process [PMID 34887495]
   directly negatively regulates (-) step 3 (ADIPOR1 adipokinetic hormone receptor activity) [PMID 34887495]

2. hormone activity, enabled by ADIPOQ [GO_REF:0000024]
   input: ADIPOR1 [GO_REF:0000024]
   occurs in: extracellular region [PMID 8947845]
   part of: adiponectin-activated signaling pathway (part of positive regulation of lipid catabolic process) [GO_REF:0000024]
   directly positively regulates (+) step 3 (ADIPOR1 adipokinetic hormone receptor activity) [GO_REF:0000024]

3. adipokinetic hormone receptor activity, enabled by ADIPOR1 [PMID 12802337]
   occurs in: plasma membrane (part of pigmented layer of retina) [PMID 12802337]
   part of: adiponectin-activated signaling pathway (part of positive regulation of lipid catabolic process) [PMID 12802337]
   indirectly positively regulates (+) step 4 (PRKAA2 AMP-activated protein kinase activity) [PMID 12802337]

4. AMP-activated protein kinase activity, enabled by PRKAA2 [PMID 18439900]
   input: PPARGC1A [PMID 34887495]
   occurs in: cytoplasm (part of pigmented layer of retina) [GO_REF:0000024]
   part of: adiponectin-activated signaling pathway (part of regulation of lipid metabolic process) [PMID 12802337]

Gene products: ADIPOQ, ADIPOR1, C1QTNF5, PPARGC1A, PRKAA2

Model: C1QTNF5 antagonizes ADIPOR1 activity in retinal pigment epithelium and is involved in the regulation of lipid metabolism (Human)